1,25-dihydroxyvitamin D(3) 24-hydroxylase, mitochondrial (gene CYP24A1, UniProt Q64441, HMDBP12698); also called 24-OHase, Vitamin D(3) 24-hydroxylase, Cytochrome P450 24A1, Cytochrome P450-CC24

Organism: Mus musculus
EC: 1.14.15.16
Specific function: A cytochrome P450 monooxygenase with a key role in vitamin D catabolism and calcium homeostasis. Via C24-oxidation pathway, catalyzes the inactivation of both the vitamin D precursor calcidiol (25-hydroxyvitamin D(3)) and the active hormone calcitriol (1-alpha,25-dihydroxyvitamin D(3)). With initial hydroxylation at C-24 (via C24-oxidation pathway), performs a sequential 6-step oxidation of calcitriol leading to the formation of the biliary metabolite calcitroic acid. Hydroxylates at C-24 or C-25 other vitamin D active metabolites, such as CYP11A1-derived secosteroids 20S-hydroxycholecalciferol and 20S,23-dihydroxycholecalciferol. Mechanistically, uses molecular oxygen inserting one oxygen atom into a substrate, and reducing the second into a water molecule, with two electrons provided by NADPH via FDXR/adrenodoxin reductase and FDX1/adrenodoxin.
Domains: p450 (PF00067)

Reactions
reaction R09515 (experimental data)
reaction R09516 (experimental data)

Pathways
MicroRNAs in cancer (map05206); Parathyroid hormone synthesis, secretion and action (map04928); Steroid biosynthesis (map00100)

Gene Ontology
Biological process: osteoblast differentiation; vitamin D catabolic process; response to vitamin D; fatty acid omega-oxidation; vitamin D metabolic process
Cellular component: nucleoplasm; mitochondrion
Molecular function: vitamin D 25-hydroxylase activity; 25-hydroxycholecalciferol-23-hydroxylase activity; 1-alpha,25-dihydroxyvitamin D3 23-hydroxylase activity; iron ion binding; vitamin D 24-hydroxylase activity; heme binding; 25-hydroxycholecalciferol-24-hydroxylase activity; 1-alpha,25-dihydroxyvitamin D3 24-hydroxylase activity

References
PMID 14528024, PMID 9165006, PMID 7578252